cumene hydroperoxide
Macaca fascicularis, Comparative Toxicogenomics Database, MeSH C007164

Interactions in context:
- GSTA1 protein affects the metabolism of cumene hydroperoxide (PMID 12388831)
